Inflammation, innate immunity, and adaptive immunity by CH25H and 25HC
Multifaceted Functions of CH25H and 25HC to Modulate the Lipid Metabolism, Immune Responses, and Broadly Antiviral Activities. Jin Zhao, et al. Viruses. 2020 Jul;12(7):727. PMC7411728, F2

Regulation of inflammation, innate immunity, and adaptive immunity by CH25H and 25HC. The expression of CH25H, which encodes cholesterol 25-hydroxylase, and the generation of 25HC were enhanced by pathogen-induced interferon (IFN) or lipopolysaccharide (LPS). a, 25HC has anti-inflammatory effects by suppressing SREBP or inflammasome activity and interacting with myeloid differentiation protein 2 (MD2) to prevent the LPS-induced activation of Akt and the NF-κB signaling pathway. b, 25HC acts as an inflammatory amplifier to promote the production of pro-inflammatory cytokines by activating the NF-κB and ERK1/2 pathways. c, Both innate immune cells and adaptive immune cells can be regulated by 7α-25HC through its ligand-G protein coupling receptor Epstein-Barr virus-induced gene 2 (EBI2).

Automatic matches of the figure's words to Homo sapiens gene names (unchecked): CH25H, IL1B, IL18, TNF
